Physical exercise‐induced metabolites and signaling pathways in the brain
Shared Mechanisms in Dementia and Depression: The Modulatory Role of Physical Exercise. Pedro Borges de Souza, et al. J Neurochem. 2025 Aug 04;169(8). PMC12320575, F2

Physical exercise‐induced metabolites and signaling pathways in the brain. In skeletal muscle, physical exercise induces the expression of PGC‐1α which leads to increased production of FNDC5, which in turn is cleaved into irisin that is released into the bloodstream (A). Irisin can cross the blood–brain barrier and activate its receptor, inducing the downstream cAMP/PKA/CREB pathway, which leads to the production and elevation of BDNF levels in the central nervous system (CNS). BDNF interacts with TrkB receptor, activating the PI3K/Akt/CREB pathway, which induces BDNF production. In addition, the stimulation of the PI3K/Akt/mTOR/p70S6K pathway leads to the synthesis of synaptic proteins. The inhibition of GSK‐3 activity through phosphorylation (Ser9) mediated by PI3K/Akt pathway leads to the inhibition of both Tau hyperphosphorylation and β‐amyloid peptide production. In the CNS, an increase in adiponectin and activation of adipoR1/R2 leads to activation of the AMPK, resulting in the inhibition of NF‐kB/STAT3 pathway that decreases pro‐inflammatory cytokine production. Physical exercise also induces PGC‐1α expression, which in turn leads to an increase in FNDC5 and irisin in the CNS (B). In addition, physical exercise also can inhibit microglial activation and astrocyte reactivity in the CNS, thereby reducing neuroinflammation (C). Collectively, these physical exercise‐induced mechanisms contribute to synaptic plasticity, which in turn leads to improved cognitive function and increased hippocampal and PFC volume

Possible Homo sapiens genes, matched automatically to the figure's text: NLRP3, ADIPOR1, ADIPOR2, BDNF, STAT3, MTOR
Possible Mus musculus genes, matched automatically to the figure's text: Nlrp3, Il1, Adipor1, Adipor2, Bdnf, Stat3, Mtor, Fndc5
